Organism: Homo sapiens
Source: HPA subcellular, additional location

Members (3):
1. CDK4, ECEL1, NBAS

Category: Nuclear membrane;Nucleoli